Reaction: 3',4'-Anhydrovinblastine <=> Vinblastine
KEGG reaction R05859

## Equation
3',4'-Anhydrovinblastine <=> Vinblastine

## Compounds
  Vinblastine (C07201, C46H58N4O9)
  3',4'-Anhydrovinblastine (C11641, C46H56N4O8)

## Substrate-product pairs
  Vinblastine / 3',4'-Anhydrovinblastine (RC02418)

## Pathways
  Indole alkaloid biosynthesis (map00901)
  Metabolic pathways (map01100)
  Biosynthesis of secondary metabolites (map01110)

## Modules
  Vinblastine biosynthesis, geissoschizine => vinblastine (M00965)

## Comment
  unclear reaction
